A KEGG ortholog group

[Functional classification]
* KEGG Orthology (KO) > Brite Hierarchies > Protein families: signaling and cellular processes > GTP-binding proteins
* GTP-binding proteins > Small (monomeric) G-proteins > Rab Family > Rab39/42 [OT]

This ortholog is Ras-related protein Rab-39A.
KEGG ortholog K07924
Symbol: RAB39A

[Genes in model organisms]
* Homo sapiens (human): RAB39A
* Mus musculus (house mouse): Rab39a
* Rattus norvegicus (rat): Rab39a

[References]
* Seto S et al. Rab GTPases regulating phagosome maturation are differentially recruited to mycobacterial phagosomes. Traffic 12:407-20 (2011) doi:10.1111/j.1600-0854.2011.01165.x
